Mitochondrial reactive oxygen species in hypoxic signaling
Redox Control of Liver Function in Health and Disease. Montserrat Marí, et al. Antioxid Redox Signal. 2010 Jun 1;12(11):1295-1331. PMC2864660, F14

Mitochondrial reactive oxygen species in hypoxic signaling. Mitochondrial ROS generation contributes to cancer cell survival during hypoxia by a dual mechanism: first, by stabilizing HIF-1α through the inhibition of the oxygen-sensing enzymes prolylhydroxylase (PHD), which requires oxygen, 2-oxoglutarate (2-OG), and Fe2+, and second, by inducing NF-κB activation by using a noncanonic pathway involving the phosphorylation of IκB in tyrosine residues through activation of the c-Src tyrosine kinase.
